zc4h2 (ZFIN:ZDB-GENE-030131-2207)
Organism: Danio rerio
Type: Gene Ontology causal activity model

Annotated activities:
- zc4h2 acts causally upstream of or within neuron development [PMID 23623388]
- zc4h2 acts causally upstream of or within neuron fate specification [PMID 26056227]